Reaction: 2-oxoglutarate + pyridoxamine 5'-phosphate = pyridoxal 5'-phosphate + L-glutamate
Mass and charge balanced.
Compounds:
- 2-oxoglutarate (MNXM1368744; chebi:16810), C5H4O5, charge -2, SMILES O=C([O-])CCC(=O)C(=O)[O-]
- pyridoxamine 5'-phosphate (MNXM366; chebi:58451), C8H12N2O5P, charge -1, SMILES CC1=C(O)C(C[NH3+])=C(COP(=O)([O-])[O-])C=N1
- pyridoxal 5'-phosphate (MNXM161; chebi:597326), C8H8NO6P, charge -2, SMILES CC1=C(O)C(C=O)=C(COP(=O)([O-])[O-])C=N1
- L-glutamate (MNXM741173; chebi:29985), C5H8NO4, charge -1, SMILES [NH3+][C@@H](CCC(=O)[O-])C(=O)[O-]

The same reaction in each source database:
- Rhea: pyridoxamine 5'-phosphate + 2-oxoglutarate = pyridoxal 5'-phosphate + L-glutamate
- ModelSEED: Pyridoxal phosphate + L-Glutamate = 2-Oxoglutarate + Pyridoxamine phosphate

Names: Glutamine transaminase; ALATA_G2

Source identifiers: Rhea 59824, ModelSEED rxn13803
MetaNetX MNXR137729
